Kinase inhibitors as potential agents in the treatment of multiple myeloma
Kinase inhibitors as potential agents in the treatment of multiple myeloma. Hanley N. Abramson. Oncotarget. 2016 Dec 6;7(49):81926-81968. PMC5348443, F2

Both canonical and non-canonical pathways resulting in NFkappaB activation are shown. The former results from stimulation by cytokines, such as tumor necrosis factor alpha (TNFalpha), leading to phosphorylation of the beta subunit of inhibitor of kappa B kinase (IKK), which in addition to an alpha subunit contains a regulatory subunit, NEMO (NFkappaB essential modifier). Subsequent phosphorylation of IkappaB by IKKbeta leads to ubiquitination and proteasome degradation of IkappaB, releasing the p50-RelA heterodimer, an NFkappaB family member, which translocates to the nucleus to activate the transcription of target genes. In the non-canonical pathway activation results from a different set of receptors, such as CD40 (shown here) and B-cell activating factor (BAFF), causing activation of NFkappaB-inducing kinase (NIK), which forms a complex with IKKalpha, p100, p52, and RelB. IKKalpha phosphorylation, ubiquitination, and proteasomal degradation of p100 frees the p52-RelB dimer, another NFkappaB family member, to enter the nucleus to activate its own set of target genes.

Possible Homo sapiens genes, matched automatically to the figure's text: CD40, RELB, RELA
